MNXR205435: reaction in the MetaNetX namespace

Reaction: (S)-carnitine [side 1] + O-linoleyl-L-carnitine [side 2] = (S)-carnitine [side 2] + O-linoleyl-L-carnitine [side 1]
Mass and charge balanced. Transport between compartments.
Compounds:
- (S)-carnitine (MNXM1105736; chebi:11060), C7H15NO3, charge 0, SMILES C[N+](C)(C)C[C@@H](O)CC(=O)[O-]
- O-linoleyl-L-carnitine (MNXM8847; chebi:84098), C25H45NO4, charge 0, SMILES CCCCC/C=C\C/C=C\CCCCCCCC(=O)O[C@H](CC(=O)[O-])C[N+](C)(C)C

The same reaction in each source database:
- VMH HMR_2744: L-Carnitine [cytosol] + Linoleyl carnitine [mitochondrion] => L-Carnitine [mitochondrion] + Linoleyl carnitine [cytosol]
- VMH r1002: L-Carnitine [cytosol] + Linoleyl carnitine [endoplasmic reticulum] => L-Carnitine [endoplasmic reticulum] + Linoleyl carnitine [cytosol]
- VMH r1003: L-Carnitine [cytosol] + Linoleyl carnitine [peroxisome] => L-Carnitine [peroxisome] + Linoleyl carnitine [cytosol]
